Cisplatin (part 11 of 34)
Homo sapiens, Comparative Toxicogenomics Database, MeSH D002945

- [ERCC1 protein binds to ERCC4 protein] which results in decreased susceptibility to Cisplatin (PMID 21357694)
- ERCC1 protein results in decreased susceptibility to Cisplatin (PMID 21093896, 21315089, 33164868)
- ERCC1 protein results in increased susceptibility to Cisplatin (PMID 21076943)
- ERCC1 results in decreased susceptibility to Cisplatin (PMID 21621119)
- mirdametinib inhibits the reaction [Cisplatin results in increased expression of ERCC1 mRNA] (PMID 21996734)
- mirdametinib inhibits the reaction [Cisplatin results in increased expression of ERCC1 protein] (PMID 21996734)
- [sclareol co-treated with Cisplatin] results in decreased expression of ERCC1 protein (PMID 33164868)
- [sodium arsenite co-treated with Cisplatin] results in increased expression of ERCC1 protein (PMID 21696631)
- ERCC2 mRNA results in decreased susceptibility to Cisplatin (PMID 15882455)
- ERCC2 protein inhibits the reaction [ERCC2 gene mutant form results in increased susceptibility to Cisplatin] (PMID 28027876, 28027876)
- ERCC2 SNP inhibits the reaction [ERCC2 gene mutant form results in increased susceptibility to Cisplatin] (PMID 28027876, 28027876)
- ERCC4 mRNA results in decreased susceptibility to Cisplatin (PMID 21452186)
- 8-dibenzothiophen-4-yl-2-morpholin-4-yl-chromen-4-one inhibits the reaction [ERCC5 gene SNP results in decreased susceptibility to Cisplatin] (PMID 26338418)
- 8-dibenzothiophen-4-yl-2-morpholin-4-yl-chromen-4-one inhibits the reaction [[ERCC5 gene SNP results in decreased susceptibility to Cisplatin] which results in increased expression of ERCC5 protein] (PMID 26338418, 26338418)
- ERCC5 gene SNP results in decreased susceptibility to Cisplatin (PMID 26338418)
- [ERCC5 gene SNP results in decreased susceptibility to Cisplatin] which results in increased expression of ERCC5 protein (PMID 26338418, 26338418)
- ERCC5 mRNA results in decreased susceptibility to Cisplatin (PMID 21452186)
- ERCC5 mutant form inhibits the reaction [RRM2 mutant form promotes the reaction [TP53 mutant form promotes the reaction [Cisplatin results in increased phosphorylation of H2AX protein]]] (PMID 21875941)
- PPP1R15A protein inhibits the reaction [[ERCC5 gene SNP results in decreased susceptibility to Cisplatin] which results in increased expression of ERCC5 protein] (PMID 26338418, 26338418)
- ERCC6 protein inhibits the reaction [Cisplatin results in increased phosphorylation of H2AX protein] (PMID 21324906)
- ERCC6 protein mutant form results in increased susceptibility to Cisplatin (PMID 21324906)
- [Cisplatin co-treated with jinfukang] results in decreased expression of ERCC6L2 mRNA (PMID 27392435)
- [Cisplatin co-treated with jinfukang] results in decreased expression of EREG mRNA (PMID 27392435)
- [Cisplatin co-treated with jinfukang] results in increased expression of ERG28 mRNA (PMID 27392435)
- [Cisplatin co-treated with jinfukang] results in increased expression of ERO1B mRNA (PMID 27392435)
- ERVFRD-1 protein affects the susceptibility to Cisplatin (PMID 16217747)
- [Cisplatin co-treated with jinfukang] results in decreased expression of ESAM mRNA (PMID 27392435)
- Cisplatin inhibits the reaction [Piroxicam results in decreased expression of ESM1 mRNA] (PMID 21858171)
- ESR1 results in increased susceptibility to Cisplatin (PMID 21767602)
- Estrone inhibits the reaction [ESR1 results in increased susceptibility to Cisplatin] (PMID 21767602)
- ESR2 protein results in increased susceptibility to Cisplatin (PMID 20623183)
- TP53 protein inhibits the reaction [ESR2 protein results in increased susceptibility to Cisplatin] (PMID 20623183)
- [Cisplatin co-treated with jinfukang] results in increased expression of ESRP2 mRNA (PMID 27392435)
- [Cisplatin co-treated with jinfukang] results in increased expression of ESYT2 mRNA (PMID 27392435)
- [Cisplatin co-treated with jinfukang] results in increased expression of ETHE1 mRNA (PMID 27392435)
- Cisplatin promotes the reaction [jinfukang results in decreased expression of ETS1 mRNA] (PMID 27392435)
- jinfukang promotes the reaction [Cisplatin results in decreased expression of ETS1 mRNA] (PMID 27392435)
- [Cisplatin co-treated with Quercetin] results in increased expression of ETS2 mRNA (PMID 27514524)
- [Cisplatin co-treated with jinfukang] results in decreased expression of EVA1A mRNA (PMID 27392435)
- [Cisplatin co-treated with jinfukang] results in increased expression of EVA1B mRNA (PMID 27392435)
- [Cisplatin co-treated with jinfukang] results in increased expression of EXO5 mRNA (PMID 27392435)
- [Piroxicam co-treated with Cisplatin] results in increased expression of EXOC3 mRNA (PMID 21858171)
- [Cisplatin co-treated with jinfukang] results in increased expression of EXOC3-AS1 mRNA (PMID 27392435)
- [Cisplatin co-treated with jinfukang] results in decreased expression of EXOC3L2 mRNA (PMID 27392435)
- [Cisplatin co-treated with jinfukang] results in decreased expression of EXOC4 mRNA (PMID 27392435)
- [Cisplatin co-treated with jinfukang] results in decreased expression of EXOSC6 mRNA (PMID 27392435)
- [Piroxicam co-treated with Cisplatin] results in decreased expression of EXOSC8 mRNA (PMID 21858171)
- [Cisplatin co-treated with jinfukang] results in decreased expression of EXT1 mRNA (PMID 27392435)
- [Cisplatin results in decreased susceptibility to Cisplatin] which results in increased expression of EZR mRNA (PMID 30871063)
- [Cisplatin co-treated with jinfukang] results in decreased expression of F2RL1 mRNA (PMID 27392435)
- [Cisplatin co-treated with jinfukang] results in increased expression of F2RL2 mRNA (PMID 27392435)
- [Cisplatin co-treated with jinfukang] results in increased expression of F8 mRNA (PMID 27392435)
- F8A3 protein affects the susceptibility to Cisplatin (PMID 16217747)
- [Cisplatin co-treated with jinfukang] results in increased expression of FAAP24 mRNA (PMID 27392435)
- Bezafibrate inhibits the reaction [Cisplatin results in decreased expression of FABP1 protein] (PMID 18368030)
- [Cisplatin co-treated with Bezafibrate] results in increased expression of FABP1 mRNA (PMID 18368030)
- [Cisplatin co-treated with jinfukang] results in increased expression of FADS1 mRNA (PMID 27392435)
- FADS1 protein affects the susceptibility to Cisplatin (PMID 16217747)
- [Cisplatin co-treated with jinfukang] results in increased expression of FADS2 mRNA (PMID 27392435)
- [Cisplatin co-treated with jinfukang] results in increased expression of FADS3 mRNA (PMID 27392435)
- Cisplatin promotes the reaction [jinfukang results in decreased expression of FAF1 mRNA] (PMID 27392435)
- jinfukang promotes the reaction [Cisplatin results in decreased expression of FAF1 mRNA] (PMID 27392435)
- [Cisplatin co-treated with jinfukang] results in increased expression of FAH mRNA (PMID 27392435)
- [Cisplatin co-treated with jinfukang] results in decreased expression of FAM110B mRNA (PMID 27392435)
- [Cisplatin co-treated with jinfukang] results in increased expression of FAM118A mRNA (PMID 27392435)
- [Cisplatin co-treated with jinfukang] results in increased expression of FAM120A2P mRNA (PMID 27392435)
- [Cisplatin co-treated with jinfukang] results in increased expression of FAM131C mRNA (PMID 27392435)
- [Cisplatin co-treated with jinfukang] results in decreased expression of FAM133A mRNA (PMID 27392435)
- [Cisplatin co-treated with jinfukang] results in decreased expression of FAM133B mRNA (PMID 27392435)
- [Cisplatin co-treated with jinfukang] results in decreased expression of FAM135A mRNA (PMID 27392435)
- FAM13A protein affects the susceptibility to Cisplatin (PMID 16217747)
- [Cisplatin co-treated with jinfukang] results in increased expression of FAM13C mRNA (PMID 27392435)
- [Cisplatin co-treated with jinfukang] results in increased expression of FAM149A mRNA (PMID 27392435)
- [Cisplatin co-treated with jinfukang] results in increased expression of FAM153CP mRNA (PMID 27392435)
- 2-(4-morpholinyl)-8-phenyl-4H-1-benzopyran-4-one inhibits the reaction [FAM168A results in decreased susceptibility to Cisplatin] (PMID 23251525)
- [2-(4-morpholinyl)-8-phenyl-4H-1-benzopyran-4-one inhibits the reaction [FAM168A results in decreased susceptibility to Cisplatin]] which results in increased cleavage of PARP1 protein (PMID 23251525)
- 3-(4-methylphenylsulfonyl)-2-propenenitrile inhibits the reaction [FAM168A results in decreased susceptibility to Cisplatin] (PMID 23251525)
- [3-(4-methylphenylsulfonyl)-2-propenenitrile inhibits the reaction [FAM168A results in decreased susceptibility to Cisplatin]] which results in increased cleavage of PARP1 protein (PMID 23251525)
- [Cisplatin co-treated with jinfukang] results in increased expression of FAM168A mRNA (PMID 27392435)
- FAM168A protein results in decreased susceptibility to Cisplatin (PMID 21334329)
- FAM168A results in decreased susceptibility to Cisplatin (PMID 23251525)
- [Cisplatin co-treated with jinfukang] results in decreased expression of FAM168B mRNA (PMID 27392435)
- [Cisplatin co-treated with jinfukang] results in decreased expression of FAM171A1 mRNA (PMID 27392435)
- [Cisplatin co-treated with jinfukang] results in increased expression of FAM171B mRNA (PMID 27392435)
- [Cisplatin co-treated with jinfukang] results in increased expression of FAM185A mRNA (PMID 27392435)
- [Cisplatin co-treated with jinfukang] results in decreased expression of FAM193A mRNA (PMID 27392435)
- [Cisplatin co-treated with jinfukang] results in decreased expression of FAM200A mRNA (PMID 27392435)
- [Cisplatin co-treated with jinfukang] results in decreased expression of FAM209A mRNA (PMID 27392435)
- [Cisplatin co-treated with jinfukang] results in decreased expression of FAM209B mRNA (PMID 27392435)
- [Cisplatin co-treated with jinfukang] results in increased expression of FAM210B mRNA (PMID 27392435)
- [Cisplatin co-treated with jinfukang] results in increased expression of FAM217B mRNA (PMID 27392435)
- [Cisplatin co-treated with jinfukang] results in increased expression of FAM220A mRNA (PMID 27392435)
- [Cisplatin co-treated with jinfukang] results in increased expression of FAM222A-AS1 mRNA (PMID 27392435)
- [Cisplatin co-treated with jinfukang] results in decreased expression of FAM241A mRNA (PMID 27392435)
- [Cisplatin co-treated with jinfukang] results in decreased expression of FAM24B mRNA (PMID 27392435)
- [Cisplatin co-treated with jinfukang] results in increased expression of FAM25A mRNA (PMID 27392435)
- [Cisplatin co-treated with jinfukang] results in increased expression of FAM41C mRNA (PMID 27392435)
- [Cisplatin co-treated with jinfukang] results in increased expression of FAM47E-STBD1 mRNA (PMID 27392435)
- [Cisplatin co-treated with jinfukang] results in increased expression of FAM50B mRNA (PMID 27392435)
- [Cisplatin co-treated with jinfukang] results in decreased expression of FAM66A mRNA (PMID 27392435)
- [Cisplatin co-treated with jinfukang] results in decreased expression of FAM76B mRNA (PMID 27392435)
- [Cisplatin co-treated with jinfukang] results in increased expression of FAM83D mRNA (PMID 27392435)
- [Cisplatin co-treated with jinfukang] results in decreased expression of FAM83E mRNA (PMID 27392435)
- [Cisplatin co-treated with jinfukang] results in increased expression of FAM83H mRNA (PMID 27392435)
- [Cisplatin co-treated with jinfukang] results in increased expression of FAM86C2P mRNA (PMID 27392435)
- [Cisplatin co-treated with jinfukang] results in decreased expression of FAM86FP mRNA (PMID 27392435)
- [Cisplatin co-treated with jinfukang] results in decreased expression of FAM86HP mRNA (PMID 27392435)
- [Cisplatin co-treated with jinfukang] results in increased expression of FAM86JP mRNA (PMID 27392435)
- [Cisplatin co-treated with jinfukang] results in increased expression of FAM98C mRNA (PMID 27392435)
- FAN1 protein results in decreased susceptibility to Cisplatin (PMID 21115814)
- FANCC protein results in decreased susceptibility to Cisplatin (PMID 21115814)
- FANCC protein results in increased susceptibility to Cisplatin (PMID 16243825)
- FANCG protein results in increased susceptibility to Cisplatin (PMID 16243825)
- [Cisplatin co-treated with jinfukang] results in decreased expression of FANK1 mRNA (PMID 27392435)
- [Cisplatin results in decreased susceptibility to Cisplatin] which results in increased expression of FAP mRNA (PMID 30871063)
- [Cisplatin co-treated with jinfukang] results in decreased expression of FARSB mRNA (PMID 27392435)
- [andrographolide co-treated with Cisplatin] promotes the reaction [FAS protein binds to FASLG protein] (PMID 24563380)
- [andrographolide co-treated with Cisplatin] results in increased expression of FAS mRNA (PMID 24563380)
- [andrographolide co-treated with Cisplatin] results in increased expression of FAS protein (PMID 24563380)
- [[Cisplatin co-treated with 2,5,7,8-tetramethyl-2R-(4R,8R,12-trimethyltridecyl)chroman-6-yloxy acetic acid] results in increased expression of TP73 protein] which results in increased expression of FAS mRNA (PMID 21214929)
- [[Cisplatin co-treated with 2,5,7,8-tetramethyl-2R-(4R,8R,12-trimethyltridecyl)chroman-6-yloxy acetic acid] results in increased expression of TP73 protein] which results in increased expression of FAS protein (PMID 21214929)
- Cisplatin promotes the reaction [TP53 protein results in increased expression of FAS mRNA] (PMID 21532991)
- Cisplatin results in increased expression of and affects the localization of FAS protein (PMID 17305640)
- Cisplatin results in increased expression of and results in increased stability of FAS mRNA (PMID 9182976)
- ING4 protein promotes the reaction [Cisplatin results in increased expression of FAS protein] (PMID 21052098)
- [nutlin 3 promotes the reaction [FAS protein binds to FASLG protein]] which results in increased susceptibility to Cisplatin (PMID 21509038)
- Y 27632 inhibits the reaction [Cisplatin results in increased expression of FAS mRNA] (PMID 20878077)
- [YAP1 protein promotes the reaction [[Cisplatin co-treated with 2,5,7,8-tetramethyl-2R-(4R,8R,12-trimethyltridecyl)chroman-6-yloxy acetic acid] results in increased expression of TP73 protein]] which results in increased expression of FAS protein (PMID 21214929)
- [andrographolide co-treated with Cisplatin] results in increased expression of FASLG mRNA (PMID 24563380)
- [andrographolide co-treated with Cisplatin] results in increased expression of FASLG protein (PMID 24563380)
- [Cisplatin co-treated with fisetin] results in increased expression of FASLG protein (PMID 21216935)
- Y 27632 inhibits the reaction [Cisplatin results in increased expression of FASLG mRNA] (PMID 20878077)
- [4-methylene-2-octyl-5-oxofuran-3-carboxylic acid co-treated with Cisplatin] results in decreased expression of FASN protein (PMID 21442130)
- [4-methylene-2-octyl-5-oxofuran-3-carboxylic acid results in decreased activity of FASN protein] which results in increased susceptibility to Cisplatin (PMID 21442130)
- [Cisplatin co-treated with jinfukang] results in increased expression of FASN mRNA (PMID 27392435)
- [Cisplatin co-treated with jinfukang] results in decreased expression of FAT3 mRNA (PMID 27392435)
- [Cisplatin co-treated with jinfukang] results in decreased expression of FAXC mRNA (PMID 27392435)
- [Cisplatin co-treated with jinfukang] results in increased expression of FAXDC2 mRNA (PMID 27392435)
- [Cisplatin co-treated with jinfukang] results in increased expression of FBF1 mRNA (PMID 27392435)
- [Cisplatin co-treated with jinfukang] results in decreased expression of FBXL17 mRNA (PMID 27392435)
- [Cisplatin co-treated with jinfukang] results in decreased expression of FBXL19-AS1 mRNA (PMID 27392435)
- [Cisplatin co-treated with jinfukang] results in increased expression of FBXL2 mRNA (PMID 27392435)
- [Cisplatin co-treated with jinfukang] results in increased expression of FBXL21P mRNA (PMID 27392435)
- [Cisplatin co-treated with jinfukang] results in increased expression of FBXL8 mRNA (PMID 27392435)
- [Cisplatin co-treated with jinfukang] results in increased expression of FBXL9P mRNA (PMID 27392435)
- [Cisplatin co-treated with jinfukang] results in increased expression of FBXO2 mRNA (PMID 27392435)
- [Cisplatin co-treated with jinfukang] results in increased expression of FBXO44 mRNA (PMID 27392435)
- [Cisplatin co-treated with jinfukang] results in increased expression of FBXO48 mRNA (PMID 27392435)
- [Cisplatin co-treated with jinfukang] results in decreased expression of FBXO5 mRNA (PMID 27392435)
- Cisplatin inhibits the reaction [Piroxicam results in increased expression of FBXO9 mRNA] (PMID 21858171)
- [Cisplatin co-treated with jinfukang] results in increased expression of FCGRT mRNA (PMID 27392435)
- [Cisplatin co-treated with jinfukang] results in increased expression of FCHO1 mRNA (PMID 27392435)
- [Cisplatin co-treated with jinfukang] results in increased expression of FDFT1 mRNA (PMID 27392435)
- Cisplatin promotes the reaction [Piroxicam results in decreased expression of FDFT1 mRNA] (PMID 21858171)
- [Cisplatin co-treated with jinfukang] results in increased expression of FDX1 mRNA (PMID 27392435)
- [Cisplatin co-treated with jinfukang] results in increased expression of FDXACB1 mRNA (PMID 27392435)
- [Cisplatin co-treated with jinfukang] results in increased expression of FDXR mRNA (PMID 27392435)
- [Piroxicam co-treated with Cisplatin] results in decreased expression of FDXR mRNA (PMID 21858171)
- [Cisplatin co-treated with jinfukang] results in increased expression of FECH mRNA (PMID 27392435)
- Cisplatin inhibits the reaction [Piroxicam results in decreased expression of FEN1 mRNA] (PMID 21858171)
- FEN1 protein affects the susceptibility to Cisplatin (PMID 16217747)
- FEN1 protein results in decreased susceptibility to Cisplatin (PMID 28371273)
- [Cisplatin co-treated with jinfukang] results in decreased expression of FER mRNA (PMID 27392435)
- [Cisplatin co-treated with jinfukang] results in increased expression of FERMT1 mRNA (PMID 27392435)
- [Cisplatin co-treated with jinfukang] results in decreased expression of FERMT2 mRNA (PMID 27392435)
- [Cisplatin co-treated with jinfukang] results in decreased expression of FES mRNA (PMID 27392435)
- [Cisplatin co-treated with jinfukang] results in increased expression of FEZ1 mRNA (PMID 27392435)
- [Cisplatin co-treated with jinfukang] results in decreased expression of FGB mRNA (PMID 27392435)
- [Cisplatin co-treated with jinfukang] results in decreased expression of FGF1 mRNA (PMID 27392435)
- [Cisplatin co-treated with jinfukang] results in decreased expression of FGF11 mRNA (PMID 27392435)
- FGF13 protein results in decreased susceptibility to Cisplatin (PMID 24113164)
- [Cisplatin co-treated with jinfukang] results in increased expression of FGF14-AS2 mRNA (PMID 27392435)
- Cisplatin affects the reaction [Piroxicam results in decreased expression of FGF2 mRNA] (PMID 21858171)
- [Cisplatin co-treated with jinfukang] results in decreased expression of FGF2 mRNA (PMID 27392435)
- [Cisplatin results in decreased susceptibility to Cisplatin] which results in increased expression of FGF2 mRNA (PMID 30871063)
- [Cisplatin co-treated with Paclitaxel] results in increased expression of FGF7 mRNA (PMID 20705681)
- FGF9 protein affects the susceptibility to Cisplatin (PMID 16217747)
- [Cisplatin co-treated with Paclitaxel] results in increased expression of FGFBP1 mRNA (PMID 20705681)
- [Cisplatin co-treated with jinfukang] results in increased expression of FGFBP3 mRNA (PMID 27392435)
- Cisplatin promotes the reaction [jinfukang results in decreased expression of FGFR1 mRNA] (PMID 27392435)
- jinfukang promotes the reaction [Cisplatin results in decreased expression of FGFR1 mRNA] (PMID 27392435)
- FGFR2 protein affects the susceptibility to Cisplatin (PMID 16217747)
- [Cisplatin co-treated with jinfukang] results in increased expression of FGFR3 mRNA (PMID 27392435)
- [Cisplatin co-treated with Paclitaxel] results in decreased expression of FGFRL1 mRNA (PMID 20705681)
- [Cisplatin results in decreased susceptibility to Cisplatin] which results in increased expression of FH mRNA (PMID 30871063)
- [Cisplatin co-treated with jinfukang] results in decreased expression of FHIP1A mRNA (PMID 27392435)
- [Cisplatin co-treated with jinfukang] results in decreased expression of FHIT mRNA (PMID 27392435)
- [Cisplatin co-treated with jinfukang] results in increased expression of FHOD3 mRNA (PMID 27392435)
- Cisplatin promotes the reaction [jinfukang results in increased expression of FIG4 mRNA] (PMID 27392435)
- jinfukang promotes the reaction [Cisplatin results in increased expression of FIG4 mRNA] (PMID 27392435)
- [Cisplatin co-treated with jinfukang] results in decreased expression of FIGN mRNA (PMID 27392435)
- [Cisplatin co-treated with jinfukang] results in decreased expression of FILIP1L mRNA (PMID 27392435)
- [Cisplatin co-treated with jinfukang] results in decreased expression of FIP1L1 mRNA (PMID 27392435)
- [Cisplatin co-treated with jinfukang] results in decreased expression of FIRRM mRNA (PMID 27392435)
- [Cisplatin co-treated with jinfukang] results in decreased expression of FJX1 mRNA (PMID 27392435)
- Cisplatin promotes the reaction [jinfukang results in decreased expression of FKBP1B mRNA] (PMID 27392435)
- jinfukang promotes the reaction [Cisplatin results in decreased expression of FKBP1B mRNA] (PMID 27392435)
- FKBP2 protein affects the susceptibility to Cisplatin (PMID 16217747)
- [Cisplatin co-treated with jinfukang] results in increased expression of FKBP6 mRNA (PMID 27392435)
- [Cisplatin co-treated with jinfukang] results in increased expression of FKBP7 mRNA (PMID 27392435)
- [Piroxicam co-treated with Cisplatin] results in decreased expression of FLII mRNA (PMID 21858171)
- [Cisplatin co-treated with jinfukang] results in decreased expression of FLNA mRNA (PMID 27392435)
- [Cisplatin co-treated with jinfukang] results in increased expression of FLRT1 mRNA (PMID 27392435)
- [Cisplatin co-treated with jinfukang] results in decreased expression of FLRT2 mRNA (PMID 27392435)
- [Cisplatin co-treated with jinfukang] results in increased expression of FLT3LG mRNA (PMID 27392435)
- [Cisplatin co-treated with jinfukang] results in increased expression of FLVCR1-DT mRNA (PMID 27392435)
- [Cisplatin co-treated with jinfukang] results in increased expression of FLYWCH1 mRNA (PMID 27392435)
- [Cisplatin co-treated with jinfukang] results in increased expression of FMN1 mRNA (PMID 27392435)
- Cisplatin promotes the reaction [jinfukang results in decreased expression of FMN2 mRNA] (PMID 27392435)
- jinfukang promotes the reaction [Cisplatin results in decreased expression of FMN2 mRNA] (PMID 27392435)
- [Cisplatin co-treated with jinfukang] results in decreased expression of FMNL1 mRNA (PMID 27392435)
- FMOD protein affects the susceptibility to Cisplatin (PMID 16217747)
- [Cisplatin co-treated with jinfukang] results in decreased expression of FN1 mRNA (PMID 27392435)
- [Cisplatin co-treated with Paclitaxel] results in decreased expression of FN1 mRNA (PMID 20705681)
- [Cisplatin results in decreased susceptibility to Cisplatin] which results in increased expression of FN1 mRNA (PMID 30871063)
- FN1 protein results in increased activity of Cisplatin (PMID 21567080)
- [Cisplatin co-treated with jinfukang] results in increased expression of FNDC10 mRNA (PMID 27392435)
- [Cisplatin co-treated with jinfukang] results in increased expression of FNDC4 mRNA (PMID 27392435)
- [Cisplatin co-treated with jinfukang] results in decreased expression of FNDC8 mRNA (PMID 27392435)
- FOLR2 results in decreased susceptibility to Cisplatin (PMID 21571862)
- [Cisplatin co-treated with Quercetin] results in increased expression of FOS mRNA (PMID 27514524)
- Cisplatin promotes the reaction [Quercetin results in increased expression of FOS protein] (PMID 16082193)
- FOS protein affects the susceptibility to Cisplatin (PMID 16217747)
- Quercetin promotes the reaction [Cisplatin results in increased expression of FOS protein] (PMID 16082193)
- [Cisplatin co-treated with jinfukang] results in decreased expression of FOSB mRNA (PMID 27392435)
- Cisplatin promotes the reaction [jinfukang results in decreased expression of FOSL1 mRNA] (PMID 27392435)
- FOSL1 affects the susceptibility to Cisplatin (PMID 15756446)
- FOSL1 protein affects the susceptibility to Cisplatin (PMID 16217747)
- jinfukang promotes the reaction [Cisplatin results in decreased expression of FOSL1 mRNA] (PMID 27392435)
- Cisplatin promotes the reaction [jinfukang results in decreased expression of FOSL2 mRNA] (PMID 27392435)
- jinfukang promotes the reaction [Cisplatin results in decreased expression of FOSL2 mRNA] (PMID 27392435)
- [Cisplatin co-treated with jinfukang] results in decreased expression of FOXA3 mRNA (PMID 27392435)
- FOXC1 protein affects the susceptibility to Cisplatin (PMID 16217747)
- [Cisplatin co-treated with jinfukang] results in decreased expression of FOXD1 mRNA (PMID 27392435)
- [Cisplatin co-treated with jinfukang] results in increased expression of FOXD2 mRNA (PMID 27392435)
- [Cisplatin co-treated with jinfukang] results in decreased expression of FOXD4 mRNA (PMID 27392435)
- [Cisplatin co-treated with jinfukang] results in decreased expression of FOXF2 mRNA (PMID 27392435)
- [Cisplatin co-treated with jinfukang] results in increased expression of FOXL2NB mRNA (PMID 27392435)
- [Piroxicam co-treated with Cisplatin] results in decreased expression of FOXM1 mRNA (PMID 21858171)
- [Cisplatin co-treated with Arsenic Trioxide] results in decreased phosphorylation of FOXO1 protein (PMID 29944906)
- [Cisplatin co-treated with Arsenic Trioxide] results in decreased phosphorylation of FOXO3 protein (PMID 29944906)
- Cisplatin results in increased expression of and results in increased localization of and results in increased activity of FOXO3 protein (PMID 21092744)
- [N-(oxo-5,6-dihydrophenanthridin-2-yl)-N,N-dimethylacetamide hydrochloride affects the susceptibility to Cisplatin] which results in increased activity of FOXO3 protein (PMID 27722009)
- Sirolimus promotes the reaction [Cisplatin results in increased expression of and results in increased localization of and results in increased activity of FOXO3 protein] (PMID 21092744)
- SIRT3 protein promotes the reaction [[N-(oxo-5,6-dihydrophenanthridin-2-yl)-N,N-dimethylacetamide hydrochloride affects the susceptibility to Cisplatin] which results in increased activity of FOXO3 protein] (PMID 27722009)
- FOXO3A protein results in increased susceptibility to [Cisplatin co-treated with Sirolimus] (PMID 21092744)
- [Cisplatin co-treated with jinfukang] results in increased expression of FOXO4 mRNA (PMID 27392435)
- Nicotinamide Mononucleotide inhibits the reaction [[NNT protein inhibits the reaction [NNT protein modified form results in decreased susceptibility to Cisplatin]] which results in decreased expression of FOXO4 mRNA] (PMID 36336710)
- [NNT protein inhibits the reaction [NNT protein modified form results in decreased susceptibility to Cisplatin]] which results in decreased expression of FOXO4 mRNA (PMID 36336710)
- [Cisplatin co-treated with jinfukang] results in decreased expression of FOXP1 mRNA (PMID 27392435)
- [Cisplatin co-treated with jinfukang] results in increased expression of FOXRED2 mRNA (PMID 27392435)
- [Cisplatin co-treated with jinfukang] results in increased expression of FOXS1 mRNA (PMID 27392435)
- [Cisplatin co-treated with jinfukang] results in decreased expression of FRAS1 mRNA (PMID 27392435)
- [Cisplatin co-treated with Paclitaxel] results in increased expression of FRAS1 mRNA (PMID 20705681)
- [Cisplatin co-treated with Panobinostat] affects the expression of FRAS1 mRNA (PMID 21791302)
- [Cisplatin co-treated with jinfukang] results in increased expression of FRAT1 mRNA (PMID 27392435)
- [Cisplatin co-treated with jinfukang] results in increased expression of FRMD3 mRNA (PMID 27392435)
- [Cisplatin co-treated with jinfukang] results in decreased expression of FRMD6 mRNA (PMID 27392435)
- [Cisplatin co-treated with jinfukang] results in increased expression of FRMD8 mRNA (PMID 27392435)
- [Cisplatin co-treated with jinfukang] results in increased expression of FRS3 mRNA (PMID 27392435)
- [Cisplatin co-treated with jinfukang] results in decreased expression of FRYL mRNA (PMID 27392435)
- [Cisplatin co-treated with jinfukang] results in increased expression of FSCN1 mRNA (PMID 27392435)
- [Cisplatin co-treated with jinfukang] results in decreased expression of FSCN2 mRNA (PMID 27392435)
- [Cisplatin co-treated with jinfukang] results in increased expression of FSD1 mRNA (PMID 27392435)
- Cisplatin affects the reaction [Piroxicam results in decreased expression of FST mRNA] (PMID 21858171)
- [Cisplatin co-treated with jinfukang] results in decreased expression of FST mRNA (PMID 27392435)
- [Cisplatin co-treated with jinfukang] results in decreased expression of FSTL1 mRNA (PMID 27392435)
- [Cisplatin co-treated with jinfukang] results in decreased expression of FSTL3 mRNA (PMID 27392435)
- 1-cyclopropyl-4-(4-((5-methyl-3-(3-(4-(trifluoromethoxy)phenyl)-1,2,4-oxadiazol-5-yl)-1H-pyrazol-1-yl)methyl)pyridin-2-yl)piperazine inhibits the reaction [Cisplatin results in increased expression of FTL protein] (PMID 33969609)
- [Cisplatin co-treated with jinfukang] results in increased expression of FTL mRNA (PMID 27392435)
- FTL protein affects the reaction [Cisplatin results in increased expression of KLF4 protein] (PMID 33969609)
- FTL protein affects the reaction [Cisplatin results in increased expression of SOX2 protein] (PMID 33969609)
- HIF1A protein affects the reaction [Cisplatin results in increased expression of FTL protein] (PMID 33969609)
- FTLP3 protein affects the susceptibility to Cisplatin (PMID 16217747)
- [Cisplatin co-treated with jinfukang] results in decreased expression of FUBP1 mRNA (PMID 27392435)
